Pathway figure: Neuronal overexpression of intracellular Prx2 reduces infarct size, DNA damage, and NAD+ depletion, and inhibits p53/PARP1-mediated cell death
Paper: Peroxiredoxins in Stroke: Friends and Foes. Yingfeng Wan, et al. Cells. 2026 Apr;15(7). PMC13072289, F2
Text mining of the figure suggests these Homo sapiens genes: CDK5, TLR2, TLR4

Caption: Neuronal overexpression of intracellular Prx2 reduces infarct size, DNA damage, and NAD+ depletion, and inhibits p53/PARP1-mediated cell death. CDK5 phosphorylates Prx2 at threonine 89, inactivating it and promoting neuronal death. Extracellular Prx2 triggers inflammation by activating dendritic cells via TLR2/4 and inducing IL-23/IL-17 signaling. Gas-D suppresses Prx2-induced macrophage activation by inhibiting the TLR4/NF-κB pathway
